Pathway figure: Proposed approach for nitric oxide (NO) therapy in Duchenne Muscular Dystrophy (DMD)
Paper: Nitric Oxide (NO) and Duchenne Muscular Dystrophy: NO Way to Go?. Cara A. Timpani, et al. Antioxidants (Basel). 2020 Dec;9(12):1268. PMC7764682, F2
Possible Homo sapiens genes, matched automatically to the figure's text: DMD

Caption: Proposed approach for nitric oxide (NO) therapy in Duchenne Muscular Dystrophy (DMD). (A) Dystrophic muscle is characterized by mitochondria which produce elevated reactive oxygen species (ROS) and reduced adenosine triphosphate (ATP). Along with other pathological processes, this culminates in muscle damage and wasting which impairs function. (B) We have previously demonstrated that the use of chronic nitrate supplementation to increase the NO pool is detrimental in dystrophic murine muscle. The superfluous ROS reacts with the NO to produce peroxynitrite (ONOO–) which amplifies muscle damage. As such, manipulation of the nitrate-nitrite-NO pathway and NO donor/signal amplifier drugs are unfeasible as a treatment for DMD as they currently stand. (C) Since we observed that the increased muscle damage in dystrophic murine muscle was accompanied by markers of higher regenerative capacity (i.e., centronucleated muscle fibers), we postulate that a combination therapy/dual function small molecule which increases NO bioavailability while addressing the oxidative stress may be beneficial rather than damaging. (D) Alternatively, increasing endogenous NO signaling e.g., through endothelial NOS (eNOS) with compounds such as resveratrol could circumvent the loss of nNOS-mediated NO signaling and restore physiologically relevant NO levels to induce benefits such as enhanced capillarization and muscle oxygenation. Image created with BioRender.com.
